MNXR129412: (S)-malate dehydrogenase (NAD(+), oxaloacetate-forming)

Reaction: deamido-NAD(+) (MNXM1103300) + (S)-malate (MNXM1107192) = oxaloacetate (MNXM46) + nicotinamide hypoxanthine dinucleotide (MNXM507495)
Mass and charge balanced.
EC numbers: 1.1.1.37 ((S)-malate dehydrogenase (NAD(+), oxaloacetate-forming))

The same reaction in each source database:
- SABIO-RK 10069: Deamino-NAD+ + L-Malate = H+ + Oxaloacetate + Deamino-NADH
